A drug group

Class:
* Hormonal agent
* DG01961  Prostaglandin derivative
* DG01960  Prostaglandin F derivative
* Ophthalmic agent
* DG03201  Intraocular pressure lowering agent

This drug group is Unoprostone.
KEGG drug group DG01139

Members:
* D08661  Unoprostone (INN)
* D01452  Isopropyl unoprostone (JAN)  <JP>

Comment:
* ATC code: S01EE02
